MNXR206994: reaction in the MetaNetX namespace

Reaction: PMF (MNXM01) [side 1] + trimethylamine N-oxide (MNXM736072) [side 1] = PMF (MNXM01) [side 2] + trimethylamine N-oxide (MNXM736072) [side 2]
Mass and charge balanced. Transport between compartments.
Compounds:
- PMF (MNXM01; mnx:PMF), H, charge 1, SMILES [H+]
- trimethylamine N-oxide (MNXM736072; chebi:15724), C3H9NO, charge 0, SMILES C[N+](C)(C)[O-]

The same reaction in each source database:
- VMH TMAOt2r: h [extracellular] + Trimethylamine N-oxide [extracellular] => h [cytosol] + Trimethylamine N-oxide [cytosol]
- VMH TMAOt2rpp: h [periplasm] + Trimethylamine N-oxide [periplasm] => h [cytosol] + Trimethylamine N-oxide [cytosol]
